Reaction: a [DsrC protein] with an intramolecular disulfide bond + an alcohol + H2O = a [DsrC protein]-dithiol + a hydroperoxy-fatty-acyl-[lipid]
Not balanced or not checked.

The same reaction in each source database:
- MetaCyc: a [mycoredoxin]-dithiol + an organic hydroperoxide => a [mycoredoxin] with an intramolecular disulfide bond + H2O + an alcohol

Names: mycoredoxin-dependent peroxiredoxin
EC numbers: 1.11.1.29 (mycoredoxin-dependent peroxiredoxin)
Source identifiers: MetaCyc RXN-20699
MetaNetX MNXR165027
